Pathway figure: Intercellular communication between pulmonary artery smooth muscle cells and pulmonary artery endothelial cells in pulmonary arterial hypertension progression
Paper: Novel Insights Into Receptor Tyrosine Kinases in Pulmonary Arterial Hypertension. Wenze Wu, et al. J Am Heart Assoc. 2025 Aug 05;14(15). PMC12449923, F4
Candidate Homo sapiens genes, from OCR of the figure and alias matching: EPHB4, BDNF, NGF, PDGFB

Caption: FGF secreted from PAECs enhanced PAEC survival and hyperproliferation in an autocrine manner. FGF also bound to the fibroblast growth factor receptor on PASMCs and imposed similar effect. NGF bound to the TrkA and activated the connexin‐43 between PAECs and PASMCs, resulting in hypercontractility. BDNF was produced and secreted by PAECs via HIFs pathway. BDNF bound to the TrkB on PASMCs and promoted survival and hyperproliferation. TrkB on PAECs activated HIF signaling and subsequent BDNF expression upon ligand binding. The signaling triggered by EPH and EFN was defined as forward signals and reverse signals respectively. Forward signaling induced by EPHB4 induced hyperproliferation and contractility in PASMCs. Hypoxia triggered the expression of PDGF‐B through HIFs in PAECs. PDGF‐B then activated PDGF receptor β on PASMCs, inducing survival signaling and hyperproliferation. BDNF indicates brain‐derived neurotrophic factor; EFN, ephrin; FGF, fibroblast growth factor; HIF, hypoxia‐induced factor; NGF, nerve growth factor; PAEC, pulmonary artery endothelial cell; PAH, pulmonary arterial hypertension; PH, pulmonary hypertension; PDGF, platelet‐derived growth factor‐B; and Trk, tropomyosin receptor kinase
